Organism: Homo sapiens

Regulation collected from pathway and interaction resources:
- MAPKAPK2 (MAP kinase-activated protein kinase 2) activates [this gene product] [PhosphoSite, SIGNOR, Sparser; PMID 22474382, 33565603, 32409685]
- WWP2 (NEDD4-like E3 ubiquitin-protein ligase WWP2) inhibits [this gene product] [BioGRID, HINT, IntAct, SIGNOR; PMID 22387393, 19274063, 19997087]
- CDK7 (Cyclin-dependent kinase 7) activates [this gene product] [PhosphoSite, SIGNOR, iPTMnet; PMID 21296877, 31306665]
- CTNNB1 (Catenin beta-1) activates [this gene product] [BioGRID, SIGNOR; PMID 32803659, 21295277]
- MAPK3 (Mitogen-activated protein kinase 3) inhibits [this gene product] [PhosphoSite, REACH, SIGNOR, Sparser, iPTMnet; PMID 23024368, 32140262]
- PRKDC (DNA-dependent protein kinase catalytic subunit) acts on [this gene product] [PhosphoSite, Sparser; PMID 23024368, 33565603]
- AKT1 (RAC-alpha serine/threonine-protein kinase) activates [this gene product] [SIGNOR, iPTMnet; PMID 23041284]
- AKT2 (RAC-beta serine/threonine-protein kinase) activates [this gene product] [SIGNOR, iPTMnet; PMID 23041284]
- AKT3 (RAC-gamma serine/threonine-protein kinase) activates [this gene product] [SIGNOR, iPTMnet; PMID 23041284]
- AURKB (Aurora kinase B) inhibits [this gene product] [SIGNOR; PMID 26880562]
- CCNE2+CDK2 complex activates [this gene product] [SIGNOR; PMID 31306665]
- CDK2 (Cyclin-dependent kinase 2) acts on [this gene product] [SIGNOR; PMID 31306665]
- MAPK1 (Mitogen-activated protein kinase 1) inhibits [this gene product] [PhosphoSite, SIGNOR, iPTMnet; PMID 23024368]
- STUB1 (E3 ubiquitin-protein ligase CHIP) inhibits [this gene product] [SIGNOR; PMID 29511337]
- TRIM32 (E3 ubiquitin-protein ligase TRIM32) inhibits [this gene product] [SIGNOR; PMID 26307407]
- Signalling regulators without a cited paper, each activates [this gene product]: ARNT, EPAS1, PKM [Wang]
- Signalling regulators without a cited paper, each acts on [this gene product]: PIM1, PRKACA [PhosphoSite, iPTMnet]
- NR6A1 (Nuclear receptor subfamily 6 group A member 1) represses transcription of [this gene product] [ExTRI, NTNU.Curated; PMID 11702949, 16166633, 17030610, 19228964, 21608077, 24029702]
- CDX2 (Homeobox protein CDX-2) represses transcription of [this gene product] [ExTRI, GEREDB, NTNU.Curated; PMID 15788452, 18067887, 20081188, 20485553, 23649632]
- [this gene product] ([this gene product]) induces transcription of [this gene product] [ExTRI, IntAct, NTNU.Curated, Pavlidis2021, TFactS, DoRothEA confidence D; PMID 15557334, 15988017, 16790525, 17324942, 20505756]
- NR2F2 (COUP transcription factor 2) represses transcription of [this gene product] [ExTRI, GEREDB, HOCOMOCO, NTNU.Curated, TRRUST, DoRothEA confidence A; PMID 23136034, 7823919, 8152920, 8289793]
- NR5A2 (Nuclear receptor subfamily 5 group A member 2) induces transcription of [this gene product] [ExTRI, GEREDB, NTNU.Curated; PMID 15831456, 20734354, 20943815, 23000165]
- SOX2 (Transcription factor SOX-2) induces transcription of [this gene product] [ExTRI, KEGG, NTNU.Curated, Pavlidis2021, TFactS; PMID 15557334, 15988017, 17324942, 18213644]
- EPAS1 (Endothelial PAS domain-containing protein 1) represses transcription of [this gene product] [ExTRI, GEREDB, TFe, DoRothEA confidence A; PMID 16510872, 19755485, 20139178]
- MBD2 (Methyl-CpG-binding domain protein 2) represses transcription of [this gene product] [ExTRI, NTNU.Curated, TRRUST, DoRothEA confidence D; PMID 17030610, 21608077, 22867868]
- NR5A1 (Steroidogenic factor 1) induces transcription of [this gene product] [ExTRI, GEREDB, NTNU.Curated, TFactS, TRRUST, DoRothEA confidence A; PMID 10692469, 15831456, 17226773]
- RARA (Retinoic acid receptor alpha) induces transcription of [this gene product] [ExTRI, GEREDB, HOCOMOCO, NTNU.Curated, RegNetwork, TFactS, TRED, DoRothEA confidence C; PMID 10692469, 20564199, 7823919]
- SALL4 (Sal-like protein 4) induces transcription of [this gene product] [ExTRI, HOCOMOCO, NTNU.Curated, Pavlidis2021, TRRUST, DoRothEA confidence C; PMID 16980957, 19060217, 20505821]
- SP1 (Transcription factor Sp1) induces transcription of [this gene product] [ExTRI, NTNU.Curated, RegNetwork, TRED, DoRothEA confidence D; PMID 10512200, 16149048, 8289783]
- DNMT3A (DNA (cytosine-5)-methyltransferase 3A) represses transcription of [this gene product] [ExTRI, NTNU.Curated, TRRUST; PMID 21608077, 22867868]
- MBD3 (Methyl-CpG-binding domain protein 3) represses transcription of [this gene product] [NTNU.Curated; PMID 17030610, 21608077]
- NANOG (Homeobox protein NANOG) induces transcription of [this gene product] [ENCODE-proximal, ExTRI, KEGG, NTNU.Curated, TRRUST, DoRothEA confidence A; PMID 16790525, 22378194]
- NR2F1 (COUP transcription factor 1) represses transcription of [this gene product] [ExTRI, GEREDB, NTNU.Curated; PMID 7823919, 8289793]
- TCF3 (Transcription factor E2-alpha) represses transcription of [this gene product] [ExTRI, NTNU.Curated, TRRUST, DoRothEA confidence D; PMID 18467660, 21725619]
- ZSCAN10 (Zinc finger and SCAN domain-containing protein 10) induces transcription of [this gene product] [ExTRI, NTNU.Curated; PMID 17628018, 19740739]
- CEBPD (CCAAT/enhancer-binding protein delta) induces transcription of [this gene product] [RegNetwork, TRED, TRRUST, DoRothEA confidence A; PMID 15284209]
- CTNNB1 (Catenin beta-1) induces transcription of [this gene product] [Pavlidis2021; PMID 20659708]
- ELF3 (ETS-related transcription factor Elf-3) represses transcription of [this gene product] [ExTRI, NTNU.Curated, ORegAnno, DoRothEA confidence D; PMID 24971534]
- ESRRB (Steroid hormone receptor ERR2) induces transcription of [this gene product] [ExTRI, NTNU.Curated; PMID 18957414]
- ETV4 (ETS translocation variant 4) induces transcription of [this gene product] [ExTRI, NTNU.Curated, SIGNOR; PMID 24983502]
- EWSR1 (RNA-binding protein EWS) induces transcription of [this gene product] [Pavlidis2021; PMID 15917470]
- FEZF1 (Fez family zinc finger protein 1) represses transcription of [this gene product] [Pavlidis2021; PMID 29318501]
- FOXD3 (Forkhead box protein D3) induces transcription of [this gene product] [ExTRI, GEREDB, NTNU.Curated; PMID 16790525]
- FOXO1 (Forkhead box protein O1) induces transcription of [this gene product] [ExTRI, NTNU.Curated; PMID 21804543]
- HDAC1 (Histone deacetylase 1) represses transcription of [this gene product] [TRRUST; PMID 22867868]
- HIF1A (Hypoxia-inducible factor 1-alpha) induces transcription of [this gene product] [ExTRI, NTNU.Curated; PMID 16510872]
- LEF1 (Lymphoid enhancer-binding factor 1) induces transcription of [this gene product] [Pavlidis2021; PMID 20659708]
- MEIS1 (Homeobox protein Meis1) represses transcription of [this gene product] [ExTRI, NTNU.Curated; PMID 23451132]
- NOBOX (Homeobox protein NOBOX) induces transcription of [this gene product] [ExTRI, NTNU.Curated; PMID 16997917]
- NONO (Non-POU domain-containing octamer-binding protein) induces transcription of [this gene product] [ExTRI, NTNU.Curated; PMID 23212346]
- NR0B1 (Nuclear receptor subfamily 0 group B member 1) induces transcription of [this gene product] [ExTRI, NTNU.Curated; PMID 20943815]
- NR2C1 (Nuclear receptor subfamily 2 group C member 1) induces transcription of [this gene product] [ExTRI, NTNU.Curated; PMID 19131575]
- NR2C2 (Nuclear receptor subfamily 2 group C member 2) induces transcription of [this gene product] [ExTRI, NTNU.Curated; PMID 19131575]
- NR2F6 (Nuclear receptor subfamily 2 group F member 6) represses transcription of [this gene product] [ExTRI, NTNU.Curated; PMID 8289793]
- [this gene product]+SOX2 complex induces transcription of [this gene product] [SIGNOR; PMID 31583686]
- PPARG (Peroxisome proliferator-activated receptor gamma) induces transcription of [this gene product] [ExTRI, NTNU.Curated; PMID 23998797]
- PRDM14 (PR domain zinc finger protein 14) induces transcription of [this gene product] [ExTRI, GEREDB, NTNU.Curated, PAZAR, SIGNOR, TRRUST, DoRothEA confidence A; PMID 20953172]
- RXRA (Retinoic acid receptor RXR-alpha) induces transcription of [this gene product] [NTNU.Curated; PMID 7823919]
- SALL1 (Sal-like protein 1) induces transcription of [this gene product] [Pavlidis2021; PMID 16980957]
- SATB2 (DNA-binding protein SATB2) induces transcription of [this gene product] [Pavlidis2021; PMID 28167342]
- SMAD2 (SMAD family member 2) induces transcription of [this gene product] [ExTRI, NTNU.Curated; PMID 23649632]
- SNAI2 (Zinc finger protein SNAI2) induces transcription of [this gene product] [TRRUST, DoRothEA confidence D; PMID 21567100]
- SP3 (Transcription factor Sp3) induces transcription of [this gene product] [ExTRI, NTNU.Curated, RegNetwork, TRED, DoRothEA confidence D; PMID 16149048]
- TEAD2 (Transcriptional enhancer factor TEF-4) induces transcription of [this gene product] [ExTRI, NTNU.Curated; PMID 21385842]
- ZEB1 (Zinc finger E-box-binding homeobox 1) induces transcription of [this gene product] [TRRUST, DoRothEA confidence D; PMID 23049906]
- ZEB2 (Zinc finger E-box-binding homeobox 2) induces transcription of [this gene product] [TRRUST, DoRothEA confidence D; PMID 23049906]
- ZKSCAN7 (Zinc finger protein with KRAB and SCAN domains 7) induces transcription of [this gene product] [ExTRI, NTNU.Curated; PMID 23314702]
- ZNF322 (Zinc finger protein 322) induces transcription of [this gene product] [SIGNOR; PMID 24550733]
- Transcription factors without a cited paper, each regulates transcription of [this gene product]: PAX6 [TFe, DoRothEA confidence A]
- hsa-miR-145 targets the mRNA of [this gene product] [miRTarBase; PMID 19409607, 21496429, 22378186, 23049906, 23541921, 23615404, 25634023]
- hsa-miR-34a targets the mRNA of [this gene product] [miRTarBase; PMID 24457968]
- hsa-miR-3658 targets the mRNA of [this gene product] [miRTarBase; PMID 32478824]
- Xist acts on [this gene product] [ncRDeathDB; PMID 24945968]
- Phosphorylation at Ser12 by CDK2 [SIGNOR; PMID 31306665]; CCNE2 [SIGNOR; PMID 31306665]; CDK7 [PhosphoSite, SIGNOR; PMID 31306665]
- Phosphorylation at Ser93 by PRKDC [PhosphoSite, Sparser; PMID 33565603]; MAPKAPK2 [PhosphoSite]
- Phosphorylation at Ser111 by MAPK3 [PhosphoSite, REACH, SIGNOR, Sparser; PMID 23024368, 32140262]; MAPKAPK2 [PhosphoSite, SIGNOR, Sparser; PMID 32409685]; MAPK1 [PhosphoSite, SIGNOR; PMID 23024368]; PRKDC [PhosphoSite, Sparser; PMID 33565603]
- Phosphorylation at Thr118 by MAPK1 [PhosphoSite]
- Phosphorylation at Thr235 by AKT2 [SIGNOR; PMID 23041284]; AKT1 [SIGNOR; PMID 23041284]; AKT3 [SIGNOR; PMID 23041284]
- Ubiquitination at Lys284 by STUB1 [SIGNOR; PMID 29511337]
- Phosphorylation at Ser288 by PRKACA [PhosphoSite]; PIM1 [PhosphoSite]
- Phosphorylation at Ser289 by PRKACA [PhosphoSite]; PIM1 [PhosphoSite]
- Phosphorylation at Ser355 by MAPK1 [PhosphoSite]
- Binding partners, no direction known: FOXD3 [HPRD, SPIKE; PMID 11891324, 17145710]; HMGB1 [BioGRID, HPRD; PMID 11099378]; NANOGP1 [KEGG]; NANOGP8 [KEGG]; NCL [BioGRID, Lit-BM-17; PMID 21048921, 21151833]; PIN1 [ELM, LMPID; PMID 21296877]; SOX2 [BioGRID, HINT, HPRD; PMID 12923055, 32298395, 19736317, 25702638, 32327602]

Intercellular roles and location: intracellular

Target: POU5F1
Identifier: Q01860
Protein name: POU domain, class 5, transcription factor 1